One subsystem of Curated model of A. baumannii AYE (BioModels MODEL2406250007), a genome-scale metabolic model of Acinetobacter baumannii AYE: 2 reactions.

1. L-serine transport via ABC system
   ATP [cytosol] + H2O [cytosol] + L-Serine [extracellular space] → ADP [cytosol] + H+ [cytosol] + Phosphate [cytosol] + L-Serine [cytosol]
   MetaNetX MNXR104351

2. L serine reversible transport via proton symport
   H+ [extracellular space] + L-Serine [extracellular space] → H+ [cytosol] + L-Serine [cytosol]
   Rhea 28888, 28887; MetaNetX MNXR104352

Subsystem: SER transport